MNXR100990: L amino acid ligase ala his

Reaction: L-alanine (MNXM1105732) + L-histidine (MNXM1107769) + ATP (MNXM3) = Ala His (MNXM163729) + ADP (MNXM40333) + phosphate (MNXM9)
Not balanced or not checked.
Compounds:
- L-alanine (MNXM1105732; chebi:57972), C3H7NO2, charge 0, SMILES C[C@H]([NH3+])C(=O)[O-]
- L-histidine (MNXM1107769; chebi:57595), C6H9N3O2, charge 0, SMILES [NH3+][C@@H](CC1=CNC=N1)C(=O)[O-]
- ATP (MNXM3; chebi:30616), C10H12N5O13P3, charge -4, SMILES NC1=NC=NC2=C1N=CN2[C@@H]1O[C@H](COP(=O)([O-])OP(=O)([O-])OP(=O)([O-])[O-])[C@@H](O)[C@H]1O
- Ala His (MNXM163729; biggM:ala_L_his__L)
- ADP (MNXM40333; chebi:456216), C10H12N5O10P2, charge -3, SMILES NC1=NC=NC2=C1N=CN2[C@@H]1O[C@H](COP(=O)([O-])OP(=O)([O-])[O-])[C@@H](O)[C@H]1O
- phosphate (MNXM9; chebi:43474), HO4P, charge -2, SMILES [H]OP(=O)([O-])[O-]

The same reaction in each source database:
- BiGG LAAL40 (L amino acid ligase ala his): ADP C10H12N5O10P2 + H+ + Phosphate + Ala His C9H14N4O3 = L-Alanine + ATP C10H12N5O13P3 + L-Histidine
